ModelSEED biochemistry: EC 1.14.4

1 reactions.

rxn41706 | 12,13-epoxi-9,10-trichoene-2-ol 11-hydroxylase | O2 + Reduced flavin + 12,13-epoxy-9,10-trichoene-2-ol <=> H2O + H+ + Flavin + isotrichodiol | EC 1.14.4.-; MetaCyc RXN-17031